Chaperone protein DnaJ (dnaJ, b0015, UniProt P08622)

Organism: Escherichia coli K-12 MG1655
General function: response to heat
Specific function: Interacts with DnaK and GrpE to disassemble a protein complex at the origins of replication of phage lambda and several plasmids. Participates actively in the response to hyperosmotic and heat shock by preventing the aggregation of stress-denatured proteins and by disaggregating proteins, also in an autonomous, DnaK-independent fashion. Unfolded proteins bind initially to DnaJ; upon interaction with the DnaJ-bound protein, DnaK hydrolyzes its bound ATP, resulting in the formation of a stable complex. GrpE releases ADP from DnaK; ATP binding to DnaK triggers the release of the substrate protein, thus completing the reaction cycle. Several rounds of ATP-dependent interactions between DnaJ, DnaK and GrpE are required for fully efficient folding.

Gene Ontology:
Function: ATP binding; chaperone binding; cytoplasm; DNA replication; membrane; protein disulfide isomerase activity; protein folding; protein refolding; protein unfolding; response to heat; unfolded protein binding; zinc ion binding